Curated chemical-gene interactions, Comparative Toxicogenomics Database
Organism: Gallus gallus

The compound results in decreased activity of protein:
- CYP1A1 (PMID 23474502)

Interactions in context:
- the compound inhibits the reaction [CYP1A1 protein results in increased metabolism of 7-methoxyresorufin] (PMID 23474502)
- the compound promotes the reaction [6-formylindolo(3,2-b)carbazole results in increased expression of CYP1A1 mRNA] (PMID 26456929)

Compound: Ketoconazole (MeSH D007654)
